S phase
Signalling relations curated in SPIKE. Organism: Homo sapiens.

- Downstream: S phase activates (+) HR [Karlsson 2007, PMID 17963495]
- Interacts with: HR [PMID 17887919]